Reaction catalysed:
- Selective cleavage of Arg-|-Thr and Arg-|-Ile in prothrombin to form thrombin and two inactive fragments

This is EC 3.4.21.60, scutelarin.
Other names: taipan activator
Class: Hydrolases (EC 3.-.-.-) > Acting on peptide bonds (peptidases) (EC 3.4.-.-) > Serine endopeptidases (EC 3.4.21.-)
Comments:
- From the venom of the Taipan snake (Oxyuranus scutellatus).
- Converts prothrombin to thrombin.
- Specificity is similar to that of Factor Xa (EC 3.4.21.6).
- However, unlike Factor Xa this enzyme can cleave its target in the absence of coagulation Factor Va.
- Activity is potentiated by phospholipid and Ca(2+) which binds via gamma-carboxyglutamic acid residues.
- Similar enzymes are known from the venom of other Australian elapid snakes, including Pseudonaja textilis textilis, Oxyuranus microlepidotus and Demansia nuchalis affinis.
- Formerly EC 3.4.99.28.
